Candidate Homo sapiens genes, from OCR of the figure and alias matching: NAT1, LAMB3, CD274, CD28, IFNG, PRF1, SRC
Candidate Mus musculus genes, from OCR of the figure and alias matching: Nat1, Lamb3, Cd274, Cd28, Prt1, Ifng, Prf1, Src

Caption: Graphic illustration on the role and mechanism of NAT10 in regulating tumor progression and immune microenvironment in PDAC. NAT10 promotes the malignant progression of PDAC cells by enhancing LAMB3 mRNA stability via ac4C modification, thereby activating the FAK/ERK pathway. In addition, NAT10 upregulates PD‐L1 expression in tumor cells through the LAMB3/FAK/ERK pathway and is associated with the abundance of intermediate exhausted CD8+ T cells in the PDAC TME. Blocking of PD‐1/PD‐L1 axis with Naamidine J increases the proportion of cytotoxic CD8+ T cells and decreases the proportion of intermediate exhausted CD8+ T cells in the PDAC TME, thereby inhibiting tumor malignant progression. Abbreviations: ac4C, N4‐acetylcytidine; ERK, extracellular regulated protein kinases; FAK, focal adhesion kinase; IFNg, interferon gamma; NAT10, N‐acetyltransferase 10; PDAC, pancreatic ductal adenocarcinoma; PD‐1, programmed cell death 1; PD‐L1, programmed cell death ligand 1; p‐ERK, phosphorylated extracellular regulated protein kinases; p‐FAK, phosphorylated focal adhesion kinase; Prf1, perforin; p‐Src, phosphorylated sarcoma; Src, sarcoma; TME, tumor microenvironment
Paper: NAT10 regulates tumor progression and immune microenvironment in pancreatic ductal adenocarcinoma via the N4‐acetylated LAMB3‐mediated FAK/ERK pathway. Enhong Chen, et al. Cancer Commun (Lond). 2025 Sep;45(9). PMC12479129, F8
Pathway figure: Graphic illustration on the role and mechanism of NAT10 in regulating tumor progression and immune microenvironment in PDAC
